Reaction: 1,2-Diacyl-sn-glycerol(20:5(5Z,8Z,11Z,14Z,17Z)/18:2(9Z,12Z)) + ATP = 1-5,8,11,14,17-eicosapentaenoyl-2-9,12-octadecadienoyl-sn-glycerol-3-phosphate + ADP
Not balanced or not checked.
Compounds:
- 1,2-Diacyl-sn-glycerol(20:5(5Z,8Z,11Z,14Z,17Z)/18:2(9Z,12Z)) (MNXM1091570; biggM:12dgr205n3182n6)
- ATP (MNXM3; chebi:30616), C10H12N5O13P3, charge -4, SMILES NC1=NC=NC2=C1N=CN2[C@@H]1O[C@H](COP(=O)([O-])OP(=O)([O-])OP(=O)([O-])[O-])[C@@H](O)[C@H]1O
- 1-5,8,11,14,17-eicosapentaenoyl-2-9,12-octadecadienoyl-sn-glycerol-3-phosphate (MNXM1093577; biggM:pa205n3182n6)
- ADP (MNXM40333; chebi:456216), C10H12N5O10P2, charge -3, SMILES NC1=NC=NC2=C1N=CN2[C@@H]1O[C@H](COP(=O)([O-])OP(=O)([O-])[O-])[C@@H](O)[C@H]1O

The same reaction in each source database:
- BiGG: ADP C10H12N5O10P2 + H+ + 1-5,8,11,14,17-eicosapentaenoyl-2-9,12-octadecadienoyl-sn-glycerol-3-phosphate = ATP C10H12N5O13P3 + 1,2-Diacyl-sn-glycerol(20:5(5Z,8Z,11Z,14Z,17Z)/18:2(9Z,12Z))

Names: Diacylglycerol kinase(20:5(5Z,8Z,11Z,14Z,17Z)/18:2(9Z,12Z))

Source identifiers: BiGG DAGK_EPA_LNA_c
MetaNetX MNXR155596
